Probable transaldolase (gene TAL, UniProt C4ZF71, HMDBP12826)

Organism: Agathobacter rectalis ATCC 33656
EC: 2.2.1.2
Specific function: Transaldolase is important for the balance of metabolites in the pentose-phosphate pathway.
Domains: Transaldolase (PF00923)

Associated metabolites:
D-Erythrose

Pathways:
Biosynthesis of amino acids (map01230); Biosynthesis of secondary metabolites (map01110); Carbon metabolism (map01200); Microbial metabolism in diverse environments (map01120); pentose phosphate pathway

Gene Ontology:
Biological process: pentose-phosphate shunt; carbohydrate metabolic process
Cellular component: cytoplasm
Molecular function: sedoheptulose-7-phosphate:D-glyceraldehyde-3-phosphate glyceronetransferase activity; aldehyde-lyase activity

References:
PMID 19321416